2-aminoethylphosphonate transport system permease protein
KEGG ortholog K11082
Symbol: phnV

Pathways
- ABC transporters (map02010)

Functional classification
- KEGG Orthology (KO) > Brite Hierarchies > Protein families: signaling and cellular processes > Transporters
- Transporters > ABC transporters, prokaryotic type > Mineral and organic ion transporters > 2-Aminoethylphosphonate transporter

Cross-references
- COG: COG1177
- TC: 3.A.1.11.5

References
- Kim AD et al. The 2-aminoethylphosphonate-specific transaminase of the 2-aminoethylphosphonate degradation pathway. J Bacteriol 184:4134-40 (2002) doi:10.1128/JB.184.15.4134-4140.2002
- Jiang W et al. Molecular cloning, mapping, and regulation of Pho regulon genes for phosphonate breakdown by the phosphonatase pathway of Salmonella typhimurium LT2. J Bacteriol 177:6411-21 (1995) PMID:7592415
